N-(1-amino-3-methyl-1-oxobutan-2-yl)-1-pentyl-1H-indazole-3-carboxamide
Rattus norvegicus, Comparative Toxicogenomics Database, MeSH C000599671

Effects on cell and tissue processes:
- N-(1-amino-3-methyl-1-oxobutan-2-yl)-1-pentyl-1H-indazole-3-carboxamide results in decreased action potential, in Hippocampus, Neurons, Cells, Cultured (PMID 27262380)
- N-(1-amino-3-methyl-1-oxobutan-2-yl)-1-pentyl-1H-indazole-3-carboxamide results in decreased locomotion involved in locomotory behavior (PMID 28093016)
- N-(1-amino-3-methyl-1-oxobutan-2-yl)-1-pentyl-1H-indazole-3-carboxamide results in decreased memory (PMID 28093016)
